L-Threonyl-tRNA(Thr) (cpd12229) in ModelSEED biochemistry

formula C19H31NO18P2R3, charge -1, mass 352.0

KEGG C02992; BiGG thrtrna

Formed in:
- ATP + L-Threonine + tRNA(Thr) <=> PPi + AMP + 2 H+ + L-Threonyl-tRNA(Thr) (rxn06447, EC 6.1.1.3)
Consumed in:
- 4.2 ATP + 0.05 L-Lysyl-tRNA + 0.13 L-Alanyl-tRNA + 0.07 L-Leucyl-tRNA + 0.03 L-Arginyl-tRNA + 0.04 Gln-tRNA(Gln) + 0.2 Glycyl-tRNA(Gly) + 0.02 L-Methionyl-tRNA + 0.04 L-Seryl-tRNA(Ser) + 0.08 L-Valyl-tRNA(Val) + 0.04 L-Prolyl-tRNA(Pro) + 0.02 L-Tyrosyl-tRNA(Tyr) + 0.04 L-Aspartyl-tRNA(Asp) + 0.04 L-Glutamyl-tRNA-Glu + 0.01 L-Histidyl-tRNA(His) + 0.05 L-Threonyl-tRNA(Thr) + 0.02 L-Cysteinyl-tRNA(Cys) + 0.05 L-Isoleucyl-tRNA(Ile) + 0.04 Asn-tRNA(Asn) + 0.02 L-Phenylalanyl-tRNA(Phe) + 0.01 L-Tryptophanyl-tRNA(Trp) <=> 4.2 ADP + 4.2 Phosphate + 0.0988 Protein + 0.02 tRNA(Tyr) + 0.13 tRNA(Ala) + 0.03 tRNA(Arg) + 0.04 tRNA(Asn) + 0.04 tRNA(Asp) + 0.02 tRNA(Cys) + 0.04 tRNA(Gln) + 0.04 tRNA-Glu + 0.2 tRNA(Gly) + 0.01 tRNA(His) + 0.05 tRNA(Ile) + 0.07 tRNA(Leu) + 0.05 tRNA(Lys) + 0.02 tRNA(Met) + 0.02 tRNA(Phe) + 0.04 tRNA(Pro) + 0.04 tRNA(Ser) + 0.05 tRNA(Thr) + 0.01 tRNA(Trp) + 0.08 tRNA(Val) (rxn12192)
- 19974 H2O + 19944 GTP + 1083 L-Alanyl-tRNA + 777 L-Leucyl-tRNA + 449 L-Arginyl-tRNA + 524 Gln-tRNA(Gln) + 934 Glycyl-tRNA(Gly) + 257 L-Methionyl-tRNA + 598 L-Seryl-tRNA(Ser) + 596 L-Valyl-tRNA(Val) + 436 L-Prolyl-tRNA(Pro) + 253 L-Tyrosyl-tRNA(Tyr) + 660 L-Aspartyl-tRNA(Asp) + 612 L-Glutamyl-tRNA-Glu + 177 L-Histidyl-tRNA(His) + 566 L-Threonyl-tRNA(Thr) + 107 L-Cysteinyl-tRNA(Cys) + 506 L-Isoleucyl-tRNA(Ile) + 507 Asn-tRNA(Asn) + 330 L-Phenylalanyl-tRNA(Phe) + 125 L-Tryptophanyl-tRNA(Trp) + 505 L-Lysine-tRNA (Lys) <=> 19944 Phosphate + 19944 GDP + 28346 H+ + 253 tRNA(Tyr) + 1083 tRNA(Ala) + 449 tRNA(Arg) + 507 tRNA(Asn) + 660 tRNA(Asp) + 107 tRNA(Cys) + 524 tRNA(Gln) + 612 tRNA-Glu + 934 tRNA(Gly) + 177 tRNA(His) + 506 tRNA(Ile) + 777 tRNA(Leu) + 505 tRNA(Lys) + 257 tRNA(Met) + 330 tRNA(Phe) + 436 tRNA(Pro) + 598 tRNA(Ser) + 566 tRNA(Thr) + 125 tRNA(Trp) + 596 tRNA(Val) + protein for shewanella MR-1 (aerobic growth) (rxn13742)
- L-Threonyl-tRNA(Thr) <=> tRNA(Thr) + L-Threonine_biomass (rxn31118)
- L-Threonyl-tRNA(Thr) <=> tRNA(Thr) + C00188_biomass (rxn31610)